MNXR186529: 3,8-divinyl chlorophyllide a reductase

Reaction: bacteriochlorophyllide g + ADP + 2 Oxidized-ferredoxins + phosphate = divinyl chlorophyllide a + ATP + 2 Reduced-ferredoxins + H2O
Not balanced or not checked.
EC numbers: 1.3.7.14 (3,8-divinyl chlorophyllide a reductase)

The same reaction in each source database:
- ModelSEED rxn45832: ADP + Phosphate + 2 Oxidized-ferredoxins + bacteriochlorophyllide g = H2O + ATP + 3 H+ + Divinyl chlorophyllide a + 2 Reduced-ferredoxins
